Disease: Restrictive dermopathy
KEGG disease H00663
Category: Congenital malformation

Restrictive dermopathy (RD) is a rare, lethal autosomal recessive genodermatosis caused by mutations in either LMNA or ZMPSTE24. Manifestations include a tight, thin, translucent skin, typical face, multiple joint contractures, enlarged fontanelles, and dysplasia of clavicles.

Genes
(RSDM1) ZMPSTE24 (zinc metallopeptidase STE24)
(RSDM2) LMNA (lamin A/C)

Pathways
Terpenoid backbone biosynthesis (hsa00900)
Cytoskeleton in muscle cells (hsa04820)

Networks
Cytoskeleton in muscle cells (nt06539)

Parent group
Progeroid laminopathy

Classification
Human diseases in ICD-11 classification > 14 Diseases of the skin > Skin disorders involving specific cutaneous structures > Disorders of the dermis or subcutis > Disorders of cutaneous connective tissue > Fibromatoses or keloids > EE6Y  Other specified fibromatous disorders of skin or soft tissue
Pathway-based classification of diseases > Cellular processes > nt06539  Cytoskeleton in muscle cells

Cross-references
ICD-11: EE6Y
MeSH: C536920
OMIM: 275210 619793

References
Morais P et al. Restrictive dermopathy--a lethal congenital laminopathy. Case report and review of the literature. Eur J Pediatr 168:1007-12 (2009) doi:10.1007/s00431-008-0868-x
Mau U et al. Restrictive dermopathy: report and review. PMID:9217218
Miner JH. Restrictive dermopathy and ZMPSTE24 mutations in Mennonites: Evidence for allelic heterogeneity. Am J Med Genet A 152A:2140-1; author reply 2142 (2010) PMID:20635340 [ZMPSTE24]
Navarro CL et al. Lamin A and ZMPSTE24 (FACE-1) defects cause nuclear disorganization and identify restrictive dermopathy as a lethal neonatal laminopathy. Hum Mol Genet 13:2493-503 (2004) PMID:15317753 [LMNA, ZMPSTE24]
